RSL3 compound
Mus musculus, Comparative Toxicogenomics Database, MeSH C587550

RSL3 compound results in increased expression of mRNA:
- Ptgs2 (PMID 24439385)

Effects on cell and tissue processes:
- RSL3 compound inhibits the reaction [triptolide results in decreased cellular metabolic process], in Spermatocytes, Cell Line (PMID 38960301)
- NFE2L2 protein affects the reaction [RSL3 compound results in increased ferroptosis], in Hippocampus, Neurons, Cell Line, Transformed (PMID 36584933)
- Quercetin inhibits the reaction [NFE2L2 protein affects the reaction [RSL3 compound results in increased ferroptosis]], in Hippocampus, Neurons, Cell Line, Transformed (PMID 36584933)
- Quercetin inhibits the reaction [RSL3 compound results in increased ferroptosis], in Hippocampus, Neurons, Cell Line, Transformed (PMID 36584933)
- Resveratrol inhibits the reaction [NFE2L2 protein affects the reaction [RSL3 compound results in increased ferroptosis]], in Hippocampus, Neurons, Cell Line, Transformed (PMID 36584933)
- Resveratrol inhibits the reaction [RSL3 compound results in increased ferroptosis], in Hippocampus, Neurons, Cell Line, Transformed (PMID 36584933)
- RSL3 compound results in increased ferroptosis, in Hippocampus, Neurons, Cell Line, Transformed (PMID 36584933)
- Quercetin inhibits the reaction [[RSL3 compound affects reactive oxygen species metabolic process] which results in increased abundance of Reactive Oxygen Species], in Hippocampus, Neurons, Cell Line, Transformed, Intracellular Space (PMID 36584933)
- Resveratrol inhibits the reaction [[RSL3 compound affects reactive oxygen species metabolic process] which results in increased abundance of Reactive Oxygen Species], in Hippocampus, Neurons, Cell Line, Transformed, Intracellular Space (PMID 36584933)
- RSL3 compound affects reactive oxygen species metabolic process, in Hippocampus, Neurons, Cell Line, Transformed, Intracellular Space (PMID 36584933)
- [RSL3 compound affects reactive oxygen species metabolic process] which results in increased abundance of Reactive Oxygen Species, in Hippocampus, Neurons, Cell Line, Transformed, Intracellular Space (PMID 36584933)
